SSR3
Organism: Homo sapiens
Identifier: Q9UNL2
Protein name: Translocon-associated protein subunit gamma

Regulation collected from pathway and interaction resources:
1. MYC (Myc proto-oncogene protein) activates SSR3 [SPIKE; PMID 17093053]
2. AR (Androgen receptor) regulates transcription of SSR3 [HTRIdb; PMID 20610535]
3. STAT5A (Signal transducer and activator of transcription 5A) induces transcription of SSR3 [TFactS; PMID 16293640]
4. STAT5B (Signal transducer and activator of transcription 5B) induces transcription of SSR3 [TFactS; PMID 16293640]
5. Binding partners, no direction known: PRRC2A [HPRD, SPIKE; PMID 14667819, 16713569]; SSR4 [HINT, HPRD; PMID 36697828, 7916687]

Intercellular roles and location: intracellular, transmembrane